Protein: SLFN11 (schlafen family member 11)
Species: Homo sapiens
Database: PhosphoSitePlus regulatory sites
UniProt: Q7Z7L1

Modified sites with a known effect (3):
- S219 phosphorylation: LVEFKQFsTKHFQEY | domain AlbA_2 | function: activity, inhibited | process: translation, induced | note: p24 expression and activity depend on S753 site | PMID 31395656
- T230 phosphorylation: FQEYVKRtIPEYVPA | domain AlbA_2 | function: activity, inhibited | process: translation, induced | note: p24 expression and activity depend on S753 site | PMID 31395656
- S753 phosphorylation: QVIRSNPsFNIPTGC | function: activity, inhibited | process: translation, induced | note: p24 expression and activity depend on S753 site | PMID 31395656
